Pathway: IMP biosynthesis via de novo pathway
Organism: Maricaulis maris (strain MCS10) (Caulobacter maris)

Class: Purine metabolism

Sub-pathway: 5-amino-1-(5-phospho-D-ribosyl)imidazole-4-carboxamide from 5-amino-1-(5-phospho-D-ribosyl)imidazole-4-carboxylate
Step 1 of 2: Phosphoribosylaminoimidazole-succinocarboxamide synthase, gene purC (Mmar10_1032), UniProt Q0AQW2, EC 6.3.2.6
  5-amino-1-(5-phospho-D-ribosyl)imidazole-4-carboxylate + L-aspartate + ATP = (2S)-2-[5-amino-1-(5-phospho-beta-D-ribosyl)imidazole-4-carboxamido]succinate + ADP + phosphate + 2 H(+) [RHEA:22628]
  Evidence for the pathway: by sequence model
